Regulon: hns regulon
Organism: Escherichia coli str. K-12 substr. MG1655
Source: Abasy Atlas
Regulator gene: b1237, DNA-binding transcriptional dual regulator H-NS

Activated targets (47):
- malH, ncRNA: strong evidence
- gutQ (b2708), D-arabinose 5-phosphate isomerase: strong evidence
- mazF (b2782), MazF toxin of the MazF-MazE toxin-antitoxin system that exhibits ribonuclease activity: strong evidence
- gutM (b2706), GutM DNA-binding transcriptional activator: strong evidence
- lhgD, L-2-hydroxyglutarate dehydrogenase: strong evidence
- srlB (b2704), sorbitol PTS permease - SrlB subunit: strong evidence
- srlE (b2703), sorbitol PTS permease - SrlE subunit: strong evidence
- srlD (b2705), SrlD: strong evidence
- ybdZ (b4511), MbtH-like protein that enhances the catalytic function of EntF: strong evidence
- hisM (b2307), lysine/arginine/ornithine ABC transporter / histidine ABC transporter - membrane subunit: strong evidence
- hisJ (b2309), histidine ABC transporter - periplasmic binding protein: strong evidence
- flhC (b1891), FlhC: strong evidence
- hisP (b2306), lysine / arginine / ornithine ABC transporter / histidine ABC transporter - ATP binding subunit: strong evidence
- hisQ (b2308), lysine / arginine / ornithine ABC transporter / histidine ABC transporter - membrane subunit: strong evidence
- flhD (b1892), FlhD: strong evidence
- fepE (b0587), ferric enterobactin (enterochelin) transport: strong evidence
- entF (b0586), apo-serine activating enzyme: strong evidence
- csiE (b2535), stationary phase inducible protein: strong evidence
- cspD (b0880), DNA replication inhibitor: strong evidence
- mazE (b2783), MazE antitoxin of the MazF-MazE toxin-antitoxin system: strong evidence
- relA (b2784), GDP pyrophosphokinase/GTP pyrophosphokinase: strong evidence
- mukB (b0924), cell division protein involved in chromosome partitioning: strong evidence
- fes (b0585), enterochelin esterase: strong evidence
- mukE (b0923), protein involved in chromosome partitioning: strong evidence
- mukF (b0922), Ca2+-binding protein involved in chromosome partitioning: strong evidence
- tcyJ, cystine ABC transporter periplasmic binding protein: strong evidence
- fliX, ncRNA: strong evidence
- fliZ (b1921), FliZ DNA-binding transcriptional regulator: strong evidence
- malF (b4033), maltose ABC transporter - membrane subunit: strong evidence
- malG (b4032), maltose ABC transporter - membrane subunit: strong evidence
- malE (b4034), maltose ABC transporter - periplasmic binding protein: strong evidence
- fliA (b1922), RNA polymerase, sigma 28 (sigma F) factor: strong evidence
- fliC (b1923), flagellar biosynthesis; flagellin, filament structural protein: strong evidence
- glaH, glutarate dioxygenase GlaH: strong evidence
- srlA (b2702), sorbitol PTS permease - SrlA subunit: strong evidence
- cmoM, tRNA cmo(5)U34 methyltransferase: strong evidence
- fimA (b4314), major type 1 subunit fimbrin (pilin): strong evidence
- gabT (b2662), 4-aminobutyrate aminotransferase monomer: strong evidence
- gabP (b2663), 4-aminobutyrate:H+ symporter: strong evidence
- fimI (b4315), fimbrial protein: strong evidence
- gabD (b2661), succinate-semialdehyde dehydrogenase (NADP(+)) GabD: strong evidence
- srlR (b2707), GutR DNA-binding transcriptional repressor: strong evidence
- fimC (b4316), periplasmic chaperone, required for type 1 fimbriae: strong evidence
- fimD (b4317), FimD monomer: strong evidence
- fimF (b4318), fimbrial morphology: strong evidence
- fimG (b4319), fimbrial morphology: strong evidence
- fimH (b4320), minor fimbrial subunit, D-mannose specific adhesin: strong evidence

Repressed targets (152):
- evgA (b2369), EvgA transcriptional regulator: strong evidence
- ydeP (b1501), acid resistance protein: strong evidence
- yciG (b1259), predicted protein: strong evidence
- nirD (b3366), nitrite reductase, small subunit: strong evidence
- yciE (b1257), conserved protein: strong evidence
- evgS (b2370), EvgS sensory histidine kinase: strong evidence
- nirC (b3367), nitrite transporter NirC: strong evidence
- nirB (b3365), nitrite reductase, large subunit: strong evidence
- lacA (b0342), galactoside O-acetyltransferase monomer: strong evidence
- hchA (b1967), glyoxalase III, Hsp31 molecular chaperone: strong evidence
- yjjP (b4364), predicted inner membrane structural protein: strong evidence
- lacY (b0343), lactose / melibiose:H+ symporter LacY: strong evidence
- lacZ (b0344), β-galactosidase monomer: strong evidence
- osmC (b1482), osmotically inducible peroxidase OsmC: strong evidence
- gadE (b3512), GadE DNA-binding transcriptional activator: strong evidence
- gadF, ncRNA: strong evidence
- gadA (b3517), glutamate decarboxylase A subunit: strong evidence
- b2911, ncRNA: strong evidence
- lrp (b0889), Lrp transcriptional dual regulator: strong evidence
- gadX (b3516), GadX DNA-binding transcriptional dual regulator: strong evidence
- b2589, 23S ribosomal RNA: strong evidence
- gspF (b3327), putative protein secretion protein for export: strong evidence
- gadW (b3515), GadW DNA-binding transcriptional dual regulator: strong evidence
- b3758, 23S ribosomal RNA: strong evidence
- stpA (b2669), H-NS-like DNA-binding protein with RNA chaperone activity: strong evidence
- gspC (b3324), putative protein secretion protein for export: strong evidence
- gspA (b3323), general secretory pathway component, cryptic: strong evidence
- dps (b0812), stationary phase nucleoid protein that sequesters iron and protects DNA from damage: strong evidence
- gspG (b3328), putative protein secretion protein for export: strong evidence
- gspD (b3325), putative protein secretion protein for export: strong evidence
- gspE (b3326), putative protein secretion protein for export: strong evidence
- gspJ (b3331), putative protein secretion protein for export: strong evidence
- gspK (b3332), putative protein secretion protein for export: strong evidence
- gspH (b3329), putative protein secretion protein for export: strong evidence
- gspI (b3330), putative protein secretion protein for export: strong evidence
- gspO (b3335), leader peptidase, integral membrane protein: strong evidence
- gspL (b3333), putative protein secretion protein for export: strong evidence
- gspM (b3334), putative protein secretion protein: strong evidence
- ydeO (b1499), YdeO DNA-binding transcriptional dual regulator: strong evidence
- b0201, 16S ribosomal RNA: strong evidence
- hdfR (b4480), HdfR DNA-binding transcriptional dual regulator: strong evidence
- b3274, 5S ribosomal RNA: strong evidence
- b3277, tRNA-Ile: strong evidence
- nhaR (b0020), NhaR transcriptional activator: strong evidence
- b3273, tRNA-Thr: strong evidence
- b3272, 5S ribosomal RNA: strong evidence
- proW (b2678), glycine betaine / proline ABC transporter - membrane subunit: strong evidence
- b0202, tRNA-Ile: strong evidence
- b3278, 16S ribosomal RNA: strong evidence
- nhaA (b0019), NhaA: strong evidence
- bglJ (b4366), BglJ DNA-binding transcriptional regulator: strong evidence
- dctR (b3507), predicted DNA-binding transcriptional regulator: strong evidence
- nrdA (b2234), ribonucleoside diphosphate reductase 1, α subunit: strong evidence
- nrdB (b2235), ribonucleoside diphosphate reductase 1, β subunit, ferritin-like: strong evidence
- nrdD (b4238), ribonucleoside-triphosphate reductase: strong evidence
- b3756, 16S ribosomal RNA: strong evidence
- b3757, tRNA-Glu: strong evidence
- cydA (b0733), cytochrome bd-I terminal oxidase subunit I: strong evidence
- cydB (b0734), cytochrome bd-I terminal oxidase subunit II: strong evidence
- b3759, 5S ribosomal RNA: strong evidence
- cysM (b2421), CysM: strong evidence
- rcsA (b1951), positive DNA-binding transcriptional regulator of capsular polysaccharide synthesis, activates its own expression: strong evidence
- rcsB (b2217), RcsB: strong evidence
- caiT (b0040), L-carnitine:gamma-butyrobetaine antiporter: strong evidence
- rcsD (b2216), RcsD phosphotransferase: strong evidence
- cysG (b3368), CysG: strong evidence
- bglB (b3721), 6-phospho-β-glucosidase B; cryptic: strong evidence
- cysA (b2422), sulfate / thiosulfate ABC transporter - ATP binding subunit: strong evidence
- bglG (b3723), BglG transcriptional antiterminator (monomer): strong evidence
- bglF (b3722), BglF: strong evidence
- adeD (b3665), cryptic adenine deaminase monomer: strong evidence
- caiF (b0034), CaiF: strong evidence
- caiE (b0035), predicted acyl transferase: strong evidence
- caiD (b0036), crotonobetainyl-CoA hydratase: strong evidence
- caiC (b0037), carnitine-CoA ligase: strong evidence
- hdeB (b3509), acid stress chaperone: strong evidence
- caiA (b0039), crotonobetainyl-CoA reductase: strong evidence
- cysU (b2424), sulfate / thiosulfate ABC transporter - membrane subunit: strong evidence
- cysW (b2423), sulfate / thiosulfate ABC transporter - membrane subunit: strong evidence
- b3971, 5S ribosomal RNA: strong evidence
- cysP (b2425), sulfate / thiosulfate ABC transporter - periplasmic binding protein CysP: strong evidence
- bolA (b0435), BolA DNA-binding transcriptional dual regulator: strong evidence
- hdeD (b3511), acid-resistance membrane protein: strong evidence
- caiB (b0038), CaiB monomer: strong evidence
- b3275, 23S ribosomal RNA: strong evidence
- hdeA (b3510), acid-resistance protein, possible chaperone: strong evidence
- appY (b0564), AppY DNA-binding transcriptional activator: strong evidence
- b0205, 5S ribosomal RNA: strong evidence
- b0204, 23S ribosomal RNA: strong evidence
- b3276, tRNA-Ala: strong evidence
- acrF (b3266), AcrEF-TolC multidrug efflux system - permease subunit: strong evidence
- yjjQ (b4365), predicted DNA-binding transcriptional regulator: strong evidence
- b0203, tRNA-Ala: strong evidence
- acrE (b3265), AcrEF-TolC multidrug efflux system - membrane fusion protein: strong evidence
- b3970, 23S ribosomal RNA: strong evidence
- degP (b0161), DegP: strong evidence
- garL (b3126), alpha-dehydro-beta-deoxy-D-glucarate aldolase: strong evidence
- garK (b3124), glycerate kinase I: strong evidence
- cadA (b4131), CadA: strong evidence
- proX (b2679), glycine betaine / proline ABC transporter - periplasmic binding protein: strong evidence
- cadB (b4132), cadaverine:H+ symporter/lysine:cadaverine antiporter: strong evidence
- cadC (b4133), CadC DNA-binding transcriptional activator: strong evidence
- cas1 (b2755), multifunctional nuclease: strong evidence
- cas2 (b2754), predicted endoribonuclease: strong evidence
- garR (b3125), tartronate semialdehyde reductase: strong evidence
- garP (b3127), galactarate / glucarate / glycerate transporter GarP: strong evidence
- casE (b2756), crRNA endonuclease: strong evidence
- casD (b2757), Cascade subunit D: strong evidence
- ygfA (b2912), 5-formyltetrahydrofolate cyclo-ligase: strong evidence
- casA (b2760), Cascade subunit A: strong evidence
- casC (b2758), Cascade subunit C: strong evidence
- asr (b1597), acid shock protein: strong evidence
- mdtE (b3513), MdtEF-TolC multidrug efflux transport system - membrane fusion protein: strong evidence
- mdtI (b1599), spermidine efflux transporter - MdtI subunit: strong evidence
- b3969, tRNA-Glu: strong evidence
- b4439, ncRNA: strong evidence
- b3968, 16S ribosomal RNA: strong evidence
- slp (b3506), starvation lipoprotein: strong evidence
- ftnA (b1905), ferritin iron storage protein: strong evidence
- adiY (b4116), AdiY DNA-binding transcriptional activator: strong evidence
- csgG (b1037), curli secretion channel: strong evidence
- csgF (b1038), curli assembly component: strong evidence
- csgE (b1039), curli transport specificity factor: strong evidence
- csgD (b1040), CsgD DNA-binding transcriptional dual regulator: strong evidence
- yfaE (b2236), 2Fe-2S cluster-containing protein involved in diferric-tyrosyl radical cofactor maintenance: strong evidence
- b2591, 16S ribosomal RNA: strong evidence
- mdtU, protein MdtU: strong evidence
- casB (b2759), Cascade subunit B: strong evidence
- fimB (b4312), regulator for fimA: strong evidence
- b2590, tRNA-Glu: strong evidence
- galE (b0759), UDP-glucose 4-epimerase monomer: strong evidence
- leuO (b0076), LeuO DNA-binding transcriptional dual regulator: strong evidence
- galM (b0756), galactose-1-epimerase: strong evidence
- chiA (b3338), endochitinase: strong evidence
- b3123, ncRNA: strong evidence
- galK (b0757), galactokinase: strong evidence
- galT (b0758), galactose-1-phosphate uridylyltransferase: strong evidence
- yciF (b1258), putative structural protein: strong evidence
- proV (b2677), glycine betaine / proline ABC transporter - ATP binding subunit: strong evidence
- mdtJ (b1600), spermidine efflux transporter - MdtJ subunit: strong evidence
- ilvI (b0077), IlvI: strong evidence
- ilvH (b0078), IlvH: strong evidence
- yhiD (b3508), predicted Mg(2+) transport ATPase: strong evidence
- yhiM (b3491), inner membrane protein with a role in acid resistance: strong evidence
- nrdG (b4237), NrdG: strong evidence
- gspB (b3322), calcium-binding protein required for initiation of chromosome replication: strong evidence
- adiA (b4117), Adi: strong evidence
- hns (b1237), H-NS DNA-binding transcriptional dual regulator: strong evidence
- fimE (b4313), regulator for fimA: strong evidence
- b2588, 5S ribosomal RNA: strong evidence
- cspA (b3556), CspA DNA-binding transcriptional activator: strong evidence
- mdtF (b3514), MdtEF-TolC multidrug efflux transport system - permease subunit: strong evidence

Targets with both effects (1):
- hlyE (b1182), hemolysin E: strong evidence
